# PP0486 - Pseudomonadaceae

Organism: Pseudomonadaceae
Source: RegPrecise 3
Regulator type: Transcription factor
Genomes: Pseudomonas putida KT2440 (3 genes); Pseudomonas fluorescens Pf-5 (2 genes); Pseudomonas entomophila L48 (6 genes)
Most common sites: ATTGAATCGATTCAAT, ATTGAGTCGATTCAAT, ATAAATTCAACTCAAT, ATTGAGTTGAATTTAT, ATTGAATCGACTCAAT, ATTGAGTCGATTGTGT

Regulated gene orthologs, most conserved first:
- benE (Benzoate transport protein): 2 of 3 genomes (PFL_4914, PSEEN3859)
- COG0730 (Membrane protein): 1 of 3 genomes (PP0487)
- COG4221 (Short-chain dehydrogenase/reductase SDR( EC:1.1.1.276 )): 1 of 3 genomes (PP0488)
- COG665 (DadA) (Glycine/D-amino acid oxidases (deaminating)): 1 of 3 genomes (PSEEN3860)
- COG251 (TdcF) (Putative translation initiation inhibitor, yjgF family): 1 of 3 genomes (PSEEN3861)
- thrC (Threonine synthase (EC 4.2.3.1)): 1 of 3 genomes (PSEEN3862)
- glyA (Serine hydroxymethyltransferase (EC 2.1.2.1)): 1 of 3 genomes (PSEEN3863)

Biological process: Metabolite transport
Regulator family: GntR/MocR
